2-amino-2-phenylacetonitrile + 2 H2O + H(+) = D-alpha-phenylglycine + NH4(+)
Rhea reaction RHEA:40775

Left side:
- 2-amino-2-phenylacetonitrile: CHEBI:77398; formula C8H8N2, charge 0; SMILES N#CC(N)c1ccccc1
- H(+) [hydron]: CHEBI:15378; formula H, charge 1; SMILES [H+]
- 2 x H2O [water]: CHEBI:15377; formula H2O, charge 0; SMILES O
Right side:
- D-alpha-phenylglycine [D-α-phenylglycine zwitterion]: CHEBI:77399; formula C8H9NO2, charge 0; SMILES [NH3+][C@@H](C(=O)[O-])c1ccccc1
- NH4(+) [ammonium]: CHEBI:28938; formula H4N, charge 1; SMILES [NH4+]
Reaction SMILES (left to right): N#CC(N)C1=CC=CC=C1.[H]O[H].[H]O[H].[H+]>>[NH3+][C@@H](C(=O)[O-])C1=CC=CC=C1.[H][N+]([H])([H])[H]
Status: approved, chemically balanced.
Gene Ontology function: GO:0000257 nitrilase activity
Comment: Submitter: Carine Vaxelaire (CEA) Published in: Journal of Molecular Catalysis B: Enzymatic 107 (2014) 79–88 "Large alpha-aminonitrilase activity screening of nitrilase superfamilymembers: Access to conversion and enantiospecificity by LC–MS"
Specific form of: a nitrile + 2 H2O = a carboxylate + NH4(+) (RHEA:21724)
